Straboviridae DNA alpha-glucosyltransferase
KEGG ortholog K21521
Symbol: agt
EC: 2.4.1.26

Functional classification
- KEGG Orthology (KO) > Brite Hierarchies > Viral protein families > Viral proteins
- Enzymes > 2. Transferases > 2.4  Glycosyltransferases > 2.4.1  Hexosyltransferases > 2.4.1.26  DNA alpha-glucosyltransferase
- Viral proteins > dsDNA viruses (phages) > Escherichia phage

References
- Sommer N et al. Bacteriophage T4 alpha-glucosyltransferase: a novel interaction with gp45 and aspects of the catalytic mechanism. Biochem Biophys Res Commun 323:809-15 (2004) doi:10.1016/j.bbrc.2004.08.170
